S100A8/A9 (Calprotectin) Negatively Regulates G2/M Cell Cycle Progression and Growth of Squamous Cell Carcinoma
S100A8/A9 (Calprotectin) Negatively Regulates G2/M Cell Cycle Progression and Growth of Squamous Cell Carcinoma. Ali Khammanivong, et al. PLoS One. 2013;8(7):e69395. PMC3706396, Figure 6

S100A8/A9 expression increases p-Chk1 (Ser345) activating phosphorylation and PP2A phosphatase activity, which is hypothesized to target and dephosphorylate p-Cdc25C (Thr48), allowing Cdc25C to be phosphorylated by p-Chk1 (Ser345) at inhibitory residue Ser216 . Phosphorylated p-Cdc25C (Ser216) is targeted and bound by 14-3-3β, leading to inactivation and cytosolic accumulation of Cdc25C. As a result, cyclin B1/p-Cdc2 (Thr14/Tyr15) complex is inactivated, arresting cell cycle at the G2/M checkpoint. Solid line represents direct regulation; dashed line represents unknown mechanism.

Candidate Homo sapiens genes, from OCR of the figure and alias matching: S100A8, S100A9, CCNB1, CDC25C, CDK2
